Systemic tryptophan homeostasis
Systemic tryptophan homeostasis. Simon Klaessens, et al. Front Mol Biosci. 2022;9:897929. PMC9515494, F4

Kynurenine pathway of tryptophan catabolism. Each chemical function modified along the process is indicated with a different color (red, blue or green). The first reaction, tryptophan oxidation by IDO1 or TDO, is the limiting step of the metabolic pathway. Abbreviations: TDO, Tryptophan 2,3-dioxygenase; IDO1, Indoleamine 2,3-dioxygenase 1; KMO, kynurenine 3-monooxygenase; KYNU, kynureninase; HAAO, 3-hydroxy-anthranilate 3,4-dioxygenase; QPRT, Quinolinate phosphoribosyl transferase; KAT1-4, Kynurenine aminotransferase 1-4.

Automatic matches of the figure's words to Homo sapiens gene names (unchecked): IDO1, QPRT, HAAO, KYNU, KMO
